Curated chemical-gene interactions, Comparative Toxicogenomics Database
Organism: Homo sapiens

The compound results in increased expression of mRNA:
- CCL2, CXCL8, HMOX1, ICAM1, VCAM1 (PMID 25620054)
- FOS (PMID 10381381)

The compound results in decreased activity of protein:
- CASP3, CASP8 (PMID 16051694)
- HMOX1 (PMID 15226216)

The compound results in decreased expression of protein:
- NFE2L2 (PMID 20807546)

Interactions in context:
- the compound inhibits the reaction [[bafilomycin A1 co-treated with Cannabidiol] results in increased cleavage of CASP3 protein] (PMID 33076330)
- the compound inhibits the reaction [[bafilomycin A1 co-treated with methanandamide] results in increased cleavage of CASP3 protein] (PMID 33076330)
- the compound inhibits the reaction [Cannabidiol results in increased cleavage of CASP3 protein] (PMID 32708634)
- the compound inhibits the reaction [FASLG protein results in increased activity of CASP3 protein] (PMID 16051694)
- the compound inhibits the reaction [FASLG protein results in increased cleavage of CASP3 protein] (PMID 16051694)
- the compound inhibits the reaction [solanesol inhibits the reaction [Ethanol results in increased cleavage of CASP3 protein]] (PMID 25645596)
- the compound inhibits the reaction [FASLG protein results in increased activity of CASP8 protein] (PMID 16051694)
- the compound promotes the reaction [Vehicle Emissions analog results in increased expression of CCL2 mRNA] (PMID 25620054)
- the compound inhibits the reaction [8-bromocyclic GMP results in increased expression of COX4I1 protein] (PMID 24041027)
- the compound inhibits the reaction [lipopolysaccharide, E coli O55-B5 promotes the reaction [Resveratrol results in increased expression of COX4I1 protein]] (PMID 24041027)
- the compound inhibits the reaction [Resveratrol promotes the reaction [lipopolysaccharide, E coli O55-B5 results in increased expression of COX4I1 protein]] (PMID 24041027)
- the compound inhibits the reaction [Resveratrol results in increased expression of COX4I1 protein] (PMID 24041027)
- the compound inhibits the reaction [S-nitro-N-acetylpenicillamine results in increased expression of COX4I1 protein] (PMID 24041027)
- the compound inhibits the reaction [sulforaphane inhibits the reaction [macrophage stimulatory lipopeptide 2 results in increased secretion of CXCL8 protein]] (PMID 30965051)
- the compound promotes the reaction [Vehicle Emissions analog results in increased expression of CXCL8 mRNA] (PMID 25620054)
- Acetylcysteine inhibits the reaction [[the compound results in decreased activity of HMOX1 protein] which results in increased chemical synthesis of Reactive Oxygen Species] (PMID 12690112)
- [bafilomycin A1 co-treated with the compound] promotes the reaction [Cannabidiol results in increased expression of HMOX1 protein] (PMID 33076330)
- Bilirubin inhibits the reaction [[the compound results in decreased activity of HMOX1 protein] which results in increased chemical synthesis of Reactive Oxygen Species] (PMID 12690112)
- the compound inhibits the reaction [cobaltiprotoporphyrin results in increased expression of HMOX1 protein] (PMID 24736402)
- the compound inhibits the reaction [Curcumin results in increased activity of HMOX1 protein] (PMID 18357586)
- the compound inhibits the reaction [Hemin results in increased activity of HMOX1 protein] (PMID 18357586)
- the compound inhibits the reaction [Vehicle Emissions results in increased expression of HMOX1 protein] (PMID 22507881)
- the compound promotes the reaction [4-(4-fluorophenyl)-2-(4-hydroxyphenyl)-5-(4-pyridyl)imidazole results in increased expression of HMOX1 protein] (PMID 29796178)
- the compound promotes the reaction [Cannabidiol results in increased expression of HMOX1 protein] (PMID 33076330)
- the compound promotes the reaction [Resveratrol results in increased expression of HMOX1 protein] (PMID 16198371)
- the compound promotes the reaction [Vehicle Emissions analog results in increased expression of HMOX1 mRNA] (PMID 25620054)
- [the compound results in decreased activity of HMOX1 protein] inhibits the reaction [3-butylidene-4,5,6,7-tetrahydro-6,7-dihydroxy-1(3H)-isobenzofuranone inhibits the reaction [Hydrogen Peroxide results in increased abundance of Reactive Oxygen Species]] (PMID 19961840)
- [the compound results in decreased activity of HMOX1 protein] results in decreased susceptibility to [surfactin peptide results in decreased susceptibility to [Lipopolysaccharides results in increased secretion of IL1B protein]] (PMID 20833156)
- [the compound results in decreased activity of HMOX1 protein] results in decreased susceptibility to [surfactin peptide results in decreased susceptibility to [Lipopolysaccharides results in increased secretion of IL6 protein]] (PMID 20833156)
- [the compound results in decreased activity of HMOX1 protein] results in decreased susceptibility to [surfactin peptide results in decreased susceptibility to [Lipopolysaccharides results in increased secretion of TNF protein]] (PMID 20833156)
- [the compound results in decreased activity of HMOX1 protein] which results in increased chemical synthesis of Reactive Oxygen Species (PMID 12690112)
- [the compound results in decreased expression of and results in decreased activity of HMOX1 protein] inhibits the reaction [butein inhibits the reaction [Hydrogen Peroxide results in increased abundance of Reactive Oxygen Species]] (PMID 23318726)
- the compound promotes the reaction [Vehicle Emissions analog results in increased expression of ICAM1 mRNA] (PMID 25620054)
- the compound inhibits the reaction [Heme inhibits the reaction [[IL1B protein co-treated with TNF protein co-treated with IFNG protein] results in increased activity of NOS2 protein]] (PMID 11076874)
- the compound inhibits the reaction [lipopolysaccharide, E coli O55-B5 results in increased expression of IL1B mRNA] (PMID 24041027)
- the compound inhibits the reaction [Plant Extracts inhibits the reaction [Lipopolysaccharides results in increased expression of IL1B protein]] (PMID 21840424)
- the compound inhibits the reaction [sulforaphane inhibits the reaction [macrophage stimulatory lipopeptide 2 results in increased secretion of IL1B protein]] (PMID 30965051)
- the compound inhibits the reaction [3,3',4,5'-tetrahydroxystilbene inhibits the reaction [Palmitic Acid results in increased secretion of IL6 protein]] (PMID 25815690)
- the compound inhibits the reaction [Cadmium Chloride results in increased expression of and results in increased secretion of IL6 protein] (PMID 35122928)
- the compound inhibits the reaction [Curcumin inhibits the reaction [Lipopolysaccharides results in increased secretion of IL6 protein]] (PMID 18357586)
- the compound inhibits the reaction [lipopolysaccharide, E coli O55-B5 results in increased expression of IL6 mRNA] (PMID 24041027)
- the compound inhibits the reaction [Plant Extracts inhibits the reaction [Lipopolysaccharides results in increased expression of IL6 protein]] (PMID 21840424)
- the compound inhibits the reaction [3,3',4,5'-tetrahydroxystilbene inhibits the reaction [Palmitic Acid inhibits the reaction [INS protein results in increased phosphorylation of IRS1 protein]]] (PMID 25815690)
- the compound inhibits the reaction [3,3',4,5'-tetrahydroxystilbene inhibits the reaction [Palmitic Acid inhibits the reaction [INS protein results in increased phosphorylation of NOS3 protein]]] (PMID 25815690)
- the compound inhibits the reaction [3,3',4,5'-tetrahydroxystilbene inhibits the reaction [Palmitic Acid inhibits the reaction [INS protein results in increased uptake of Deoxyglucose]]] (PMID 25815690)
- the compound inhibits the reaction [Cadmium Chloride results in increased phosphorylation of MAPK1 protein] (PMID 35122928)
- the compound inhibits the reaction [Cadmium Chloride results in increased phosphorylation of MAPK3 protein] (PMID 35122928)
- the compound inhibits the reaction [Cadmium Chloride results in increased phosphorylation of MAPK8 protein] (PMID 35122928)
- the compound inhibits the reaction [Cadmium Chloride results in increased phosphorylation of MAPK9 protein] (PMID 35122928)
- the compound inhibits the reaction [8-bromocyclic GMP results in increased expression of NDUFB8 protein] (PMID 24041027)
- the compound inhibits the reaction [lipopolysaccharide, E coli O55-B5 promotes the reaction [Resveratrol results in increased expression of NDUFB8 protein]] (PMID 24041027)
- the compound inhibits the reaction [Resveratrol promotes the reaction [lipopolysaccharide, E coli O55-B5 results in increased expression of NDUFB8 protein]] (PMID 24041027)
- the compound inhibits the reaction [Resveratrol results in increased expression of NDUFB8 protein] (PMID 24041027)
- the compound inhibits the reaction [S-nitro-N-acetylpenicillamine results in increased expression of NDUFB8 protein] (PMID 24041027)
- the compound inhibits the reaction [Cadmium Chloride results in increased phosphorylation of NFKBIA protein] (PMID 35122928)
- the compound inhibits the reaction [8-bromocyclic GMP results in increased expression of NRF1 mRNA] (PMID 24041027)
- the compound inhibits the reaction [Resveratrol promotes the reaction [lipopolysaccharide, E coli O55-B5 results in increased expression of NRF1 mRNA]] (PMID 24041027)
- the compound inhibits the reaction [Resveratrol results in increased expression of NRF1 mRNA] (PMID 24041027)
- the compound inhibits the reaction [S-nitro-N-acetylpenicillamine results in increased expression of NRF1 mRNA] (PMID 24041027)
- the compound inhibits the reaction [8-bromocyclic GMP results in increased expression of PPARGC1A mRNA] (PMID 24041027)
- the compound inhibits the reaction [Resveratrol promotes the reaction [lipopolysaccharide, E coli O55-B5 results in increased expression of PPARGC1A mRNA]] (PMID 24041027)
- the compound inhibits the reaction [Resveratrol results in increased expression of PPARGC1A mRNA] (PMID 24041027)
- the compound inhibits the reaction [S-nitro-N-acetylpenicillamine results in increased expression of PPARGC1A mRNA] (PMID 24041027)
- the compound inhibits the reaction [3,3',4,5'-tetrahydroxystilbene inhibits the reaction [Palmitic Acid results in increased phosphorylation of and results in increased activity of RELA protein]] (PMID 25815690)
- the compound inhibits the reaction [Cadmium Chloride results in increased phosphorylation of RELA protein] (PMID 35122928)
- lactacystin inhibits the reaction [the compound inhibits the reaction [TGFB1 protein results in increased expression of SERPINE1 protein]] (PMID 18344023)
- the compound inhibits the reaction [TGFB1 protein results in increased expression of SERPINE1 protein] (PMID 18344023)
- the compound inhibits the reaction [8-bromocyclic GMP results in increased expression of TFAM mRNA] (PMID 24041027)
- the compound inhibits the reaction [Resveratrol promotes the reaction [lipopolysaccharide, E coli O55-B5 results in increased expression of TFAM mRNA]] (PMID 24041027)
- the compound inhibits the reaction [Resveratrol results in increased expression of TFAM mRNA] (PMID 24041027)
- the compound inhibits the reaction [S-nitro-N-acetylpenicillamine results in increased expression of TFAM mRNA] (PMID 24041027)
- the compound inhibits the reaction [3,3',4,5'-tetrahydroxystilbene inhibits the reaction [Palmitic Acid results in increased secretion of TNF protein]] (PMID 25815690)
- the compound inhibits the reaction [lipopolysaccharide, E coli O55-B5 results in increased expression of TNF mRNA] (PMID 24041027)
- the compound inhibits the reaction [Plant Extracts inhibits the reaction [Lipopolysaccharides results in increased expression of TNF protein]] (PMID 21840424)
- the compound inhibits the reaction [sulforaphane inhibits the reaction [macrophage stimulatory lipopeptide 2 results in increased secretion of TNF protein]] (PMID 30965051)
- the compound inhibits the reaction [8-bromocyclic GMP results in increased expression of UQCRC1 protein] (PMID 24041027)
- the compound inhibits the reaction [lipopolysaccharide, E coli O55-B5 promotes the reaction [Resveratrol results in increased expression of UQCRC1 protein]] (PMID 24041027)
- the compound inhibits the reaction [Resveratrol promotes the reaction [lipopolysaccharide, E coli O55-B5 results in increased expression of UQCRC1 protein]] (PMID 24041027)
- the compound inhibits the reaction [Resveratrol results in increased expression of UQCRC1 protein] (PMID 24041027)
- the compound inhibits the reaction [S-nitro-N-acetylpenicillamine results in increased expression of UQCRC1 protein] (PMID 24041027)
- the compound promotes the reaction [Vehicle Emissions analog results in increased expression of VCAM1 mRNA] (PMID 25620054)
- the compound inhibits the reaction [cobaltiprotoporphyrin results in increased expression of VEGFA mRNA] (PMID 16309584)
- the compound inhibits the reaction [cobaltiprotoporphyrin results in increased expression of VEGFA protein] (PMID 16309584)
- the compound inhibits the reaction [Resveratrol results in increased expression of VEGFA protein] (PMID 16198371)

Effects on cell and tissue processes:
- [the compound co-treated with Cannabidiol] results in increased apoptotic process, in Umbilical Arteries, Myocytes, Smooth Muscle (PMID 30349652)
- the compound results in increased apoptotic process, in Umbilical Arteries, Myocytes, Smooth Muscle (PMID 30349652)
- the compound results in decreased cell growth, in Umbilical Arteries, Myocytes, Smooth Muscle (PMID 30349652)
- [the compound co-treated with [PDGFB protein binds to PDGFB protein]] results in increased cell population proliferation, in Umbilical Arteries, Myocytes, Smooth Muscle (PMID 30349652)
- the compound promotes the reaction [Vehicle Emissions analog results in decreased cell population proliferation], in Microvessels, Endothelial Cells (PMID 25620054)
- the compound results in decreased cell population proliferation, in Umbilical Arteries, Myocytes, Smooth Muscle (PMID 30349652)
- the compound affects the reaction [Cannabidiol affects cellular metabolic process], in Human Umbilical Vein Endothelial Cells (PMID 32708634)
- the compound inhibits the reaction [bafilomycin A1 inhibits the reaction [Cannabidiol results in increased cellular metabolic process]], in Adipose Tissue, Mesenchymal Stem Cells, Cells, Cultured (PMID 33076330)
- the compound inhibits the reaction [tricetin inhibits the reaction [Oxidopamine results in decreased cellular metabolic process]], in Neurons, Cell Line, Tumor (PMID 31176653)
- the compound inhibits the reaction [Cadmium Chloride results in increased cGMP biosynthetic process], in Kidney Tubules, Proximal, Epithelial Cells, Cell Line, Transformed (PMID 35122928)
- the compound inhibits the reaction [[Cadmium Chloride results in increased cGMP biosynthetic process] which results in increased chemical synthesis of and results in increased secretion of Cyclic GMP], in Kidney Tubules, Proximal, Epithelial Cells, Cell Line, Transformed (PMID 35122928)
- the compound inhibits the reaction [Cadmium Chloride results in increased glutathione metabolic process], in Kidney Tubules, Proximal, Epithelial Cells, Cell Line, Transformed (PMID 35122928)
- the compound inhibits the reaction [[Cadmium Chloride results in increased glutathione metabolic process] which results in decreased abundance of Glutathione], in Kidney Tubules, Proximal, Epithelial Cells, Cell Line, Transformed (PMID 35122928)
- the compound inhibits the reaction [solanesol inhibits the reaction [Ethanol results in decreased glutathione metabolic process]], in Hepatocytes, Cell Line (PMID 25645596)
- the compound inhibits the reaction [solanesol inhibits the reaction [[Ethanol results in decreased glutathione metabolic process] which results in decreased abundance of Glutathione]], in Hepatocytes, Cell Line (PMID 25645596)
- the compound inhibits the reaction [solanesol inhibits the reaction [Ethanol results in increased lipid oxidation]], in Hepatocytes, Cell Line (PMID 25645596)
- the compound inhibits the reaction [8-bromocyclic GMP results in increased mitochondrion organization], in Hep G2 Cells (PMID 24041027)
- the compound inhibits the reaction [Resveratrol results in increased mitochondrion organization], in Hep G2 Cells (PMID 24041027)
- the compound inhibits the reaction [4-(4-fluorophenyl)-2-(4-hydroxyphenyl)-5-(4-pyridyl)imidazole results in increased negative regulation of apoptotic DNA fragmentation], in Human Umbilical Vein Endothelial Cells, Cells, Cultured (PMID 29796178)
- the compound inhibits the reaction [Cadmium Chloride results in increased negative regulation of cellular metabolic process], in Kidney Tubules, Proximal, Epithelial Cells, Cell Line, Transformed (PMID 35122928)
- the compound promotes the reaction [Atazanavir Sulfate results in increased negative regulation of DNA biosynthetic process], in Human Umbilical Vein Endothelial Cells (PMID 26968795)
- the compound promotes the reaction [Lopinavir results in increased negative regulation of DNA biosynthetic process], in Human Umbilical Vein Endothelial Cells (PMID 26968795)
- the compound promotes the reaction [Ritonavir results in increased negative regulation of DNA biosynthetic process], in Human Umbilical Vein Endothelial Cells (PMID 26968795)
- the compound inhibits the reaction [3,3',4,5'-tetrahydroxystilbene inhibits the reaction [Palmitic Acid inhibits the reaction [INS protein results in increased nitric oxide biosynthetic process]]], in Human Umbilical Vein Endothelial Cells (PMID 25815690)
- the compound inhibits the reaction [solanesol inhibits the reaction [Ethanol results in increased positive regulation of apoptotic process]], in Hepatocytes, Cell Line (PMID 25645596)
- the compound inhibits the reaction [Cadmium Chloride results in increased positive regulation of NF-kappaB transcription factor activity], in Kidney Tubules, Proximal, Epithelial Cells, Cell Line, Transformed (PMID 35122928)
- the compound inhibits the reaction [Cadmium Chloride results in increased positive regulation of p38MAPK cascade], in Kidney Tubules, Proximal, Epithelial Cells, Cell Line, Transformed (PMID 35122928)
- the compound inhibits the reaction [Cadmium Chloride results in increased positive regulation of reactive oxygen species biosynthetic process], in Kidney Tubules, Proximal, Epithelial Cells, Cell Line, Transformed (PMID 35122928)
- the compound inhibits the reaction [[Cadmium Chloride results in increased positive regulation of reactive oxygen species biosynthetic process] which results in increased abundance of Hydrogen Peroxide], in Kidney Tubules, Proximal, Epithelial Cells, Cell Line, Transformed (PMID 35122928)
- the compound inhibits the reaction [solanesol inhibits the reaction [Ethanol results in increased positive regulation of reactive oxygen species biosynthetic process]], in Hepatocytes, Cell Line (PMID 25645596)
- the compound inhibits the reaction [3,3',4,5'-tetrahydroxystilbene inhibits the reaction [Palmitic Acid results in increased reactive oxygen species biosynthetic process]], in Human Umbilical Vein Endothelial Cells (PMID 25815690)
- the compound inhibits the reaction [Resveratrol inhibits the reaction [lipopolysaccharide, E coli O55-B5 results in increased reactive oxygen species metabolic process]], in Hep G2 Cells (PMID 24041027)
- the compound promotes the reaction [Vehicle Emissions analog results in increased reactive oxygen species metabolic process], in Microvessels, Endothelial Cells (PMID 25620054)
- the compound inhibits the reaction [[PDGFB protein binds to PDGFB protein] which results in increased smooth muscle cell chemotaxis], in Umbilical Arteries, Myocytes, Smooth Muscle (PMID 30349652)
- the compound promotes the reaction [Cannabidiol inhibits the reaction [[PDGFB protein binds to PDGFB protein] which results in increased smooth muscle cell chemotaxis]], in Umbilical Arteries, Myocytes, Smooth Muscle (PMID 30349652)
- 5-nitro-2-(3-phenylpropylamino)benzoic acid inhibits the reaction [the compound results in increased transepithelial chloride transport], in Caco-2 Cells (PMID 17215323)
- alpha-Tocopherol inhibits the reaction [the compound results in increased transepithelial chloride transport], in Caco-2 Cells (PMID 17215323)
- Ascorbic Acid inhibits the reaction [the compound results in increased transepithelial chloride transport], in Caco-2 Cells (PMID 17215323)
- [Chlorides deficiency co-treated with Bicarbonates deficiency] inhibits the reaction [the compound results in increased transepithelial chloride transport], in Caco-2 Cells (PMID 17215323)
- Hemin inhibits the reaction [the compound results in increased transepithelial chloride transport], in Caco-2 Cells (PMID 17215323)
- Ouabain inhibits the reaction [the compound results in increased transepithelial chloride transport], in Caco-2 Cells (PMID 17215323)
- the compound results in increased transepithelial chloride transport, in Caco-2 Cells (PMID 17215323)

Compound: tin protoporphyrin IX (MeSH C032628)
